Automatic matches of the figure's words to Homo sapiens gene names (unchecked): BAX, CDH2, CDH1, NANOG, CD44

Caption: ELE enhanced 5-FU effect through different molecular pathways.Notes: In apoptosis pathway, ELE and 5-FU synergistically inhibited Bcl-2, increased Bax due to which the cyt-c was released from the mitochondria to cytoplasm where they increased the cl-caspase-3 and cl-parp expression levels due to which cell the apoptosis happened. NF-kB/COX-2 pathway ELE and 5-FU synergistically downregulated the expression IKKβ, IKKα and p65 in cytoplasm due to which the translocation of p50 and p65 decreased and led to COX-2 expression downregulation and cell inhibition. The activity of PI3K/AKT pathway were also inhibited by ELE and 5-FU in combination through the inhibition of p-AKT, P-85, p110r, p-PDK1, and p110a proteins, thereby causing triple-negative cancer inhibition. ELE and 5-FU in combination modulated the MAPK pathway through p-38 upregulation and c-raf and ERK downregulation, thereby inhibiting sphere formation through CD44, OCT4, and Nanog. Cell invasion was promoted through E-cadherin upregulation and N-cadherin downregulation. ELE and 5-FU also in combination inhibit cell migration through MMP-9 and vimentin downregulation. The modulation of all of these pathways showed that ELE and 5-FU in combination inhibit triple-negative TNBC.
Paper: β-Elemene Enhances the Chemotherapeutic Effect of 5-Fluorouracil in Triple-Negative Breast Cancer via PI3K/AKT, RAF-MEK-ErK, and NF-κB Signaling Pathways. Pengyu Su, et al. Onco Targets Ther. 2020;13:5207-5222. PMC7294576, F9
Pathway figure: Beta-Elemene Enhances the Chemotherapeutic Effect of 5-Fluorouracil in Triple-Negative Breast Cancer via PI3K/AKT, RAF-MEK-ErK, and NFKB Signaling Pathways
